Organism: Burkholderia ambifaria (strain ATCC BAA-244 / DSM 16087 / CCUG 44356 / LMG 19182 / AMMD) (Burkholderia cepacia (strain AMMD))

Member: 7-cyano-7-deazaguanine synthase, gene queC (Bamb_3174), UniProt Q0BAU3, EC 6.3.4.20
  7-carboxy-7-carbaguanine + NH4(+) + 2 ATP => 7-cyano-7-carbaguanine + 2 AMP + 2 diphosphate + 2 H(+) [RHEA:27982]
  7-carboxy-7-carbaguanine + ATP + H(+) => 7-carboxyadenylyl-7-carbaguanine + diphosphate [RHEA:85175]
  7-carboxyadenylyl-7-carbaguanine + NH4(+) => 7-amido-7-carbaguanine + AMP + 2 H(+) [RHEA:85179]
  7-amido-7-carbaguanine + ATP => 7-iminomethyladenylyl-7-carbaguanine + diphosphate [RHEA:85183]
  7-iminomethyladenylyl-7-carbaguanine => 7-cyano-7-carbaguanine + AMP + H(+) [RHEA:85187]
  Cofactors: Zn(2+)
  Function: Catalyzes the ATP-dependent conversion of 7-carboxy-7-deazaguanine (CDG) to 7-cyano-7-deazaguanine (preQ(0)).
  Evidence for the pathway: by sequence model

Pathway: 7-cyano-7-deazaguanine biosynthesis (purine metabolism) in Burkholderia ambifaria (strain ATCC BAA-244 / DSM 16087 / CCUG 44356 / LMG 19182 / AMMD) (Burkholderia cepacia (strain AMMD)).
